KIF3C: pathway-derived functional interactions
Reactome functional interaction network. Organism: Homo sapiens.

- KIF3C is functionally linked, without direction, to [same complex, shared input] ACTR10, ACTR1A, ARCN1, CAPZA1, CAPZA2, CAPZA3, CAPZB, CLUAP1, COPA, COPB1, COPB2, COPE, COPG1, COPG2, COPZ1, COPZ2, DCTN1, DCTN2, DCTN3, DCTN4, DCTN5, DCTN6, DYNC2H1, DYNC2I1, DYNC2I2, DYNC2LI1, DYNLL1, DYNLL2, DYNLRB1, DYNLRB2, IFT122, IFT140, IFT172, IFT20, IFT22, IFT25, IFT27, IFT43, IFT46, IFT52, IFT56, IFT57, IFT70B, IFT74, IFT80, IFT81, IFT88, KDELR1, KDELR2, KDELR3, KIF3A, KIFAP3, RAB1B, SEC22B, SURF4, TMED10, TMED2, TMED3, TMED7, TMED9, TRAF3IP1, TTC21B, WDR19, WDR35.
- KIF3C is functionally linked, without direction, to [shared input] ACTR1B, BNIP1, DYNC1H1, DYNC1I1, DYNC1I2, DYNC1LI1, DYNC1LI2, HLA-DPA1, HLA-DPB1, HLA-DQA1, HLA-DQA2, HLA-DQB1, HLA-DQB2, HLA-DRA, HLA-DRB1, HLA-DRB3, HLA-DRB4, HLA-DRB5, NBAS, OSBPL1A, RAB7A, RILP, RINT1, SPTBN2, STX18, USE1, ZW10.